# Condensin I complex

Organism: Homo sapiens

## Subunits
Condensin complex subunit 1 (NCAPD2, UniProt Q15021). Regulatory subunit of the condensin complex, a complex required for conversion of interphase chromatin into mitotic-like condense chromosomes. The condensin complex probably introduces positive supercoils into relaxed DNA in the presence of type I topoisomerases and converts nicked DNA into positive knotted forms in the presence of type II topoisomerases. May target the condensin complex to DNA via its C-terminal domain.
Condensin complex subunit 3 (NCAPG, UniProt Q9BPX3). Regulatory subunit of the condensin complex, a complex required for conversion of interphase chromatin into mitotic-like condense chromosomes. The condensin complex probably introduces positive supercoils into relaxed DNA in the presence of type I topoisomerases and converts nicked DNA into positive knotted forms in the presence of type II topoisomerases.
Condensin complex subunit 2 (NCAPH, UniProt Q15003). Regulatory subunit of the condensin complex, a complex required for conversion of interphase chromatin into mitotic-like condense chromosomes. The condensin complex probably introduces positive supercoils into relaxed DNA in the presence of type I topoisomerases and converts nicked DNA into positive knotted forms in the presence of type II topoisomerases.
Structural maintenance of chromosomes protein 2 (SMC2, UniProt O95347). Central component of the condensin complex, a complex required for conversion of interphase chromatin into mitotic-like condense chromosomes. The condensin complex probably introduces positive supercoils into relaxed DNA in the presence of type I topoisomerases and converts nicked DNA into positive knotted forms in the presence of type II topoisomerases.
Structural maintenance of chromosomes protein 4 (SMC4, UniProt Q9NTJ3). Central component of the condensin complex, a complex required for conversion of interphase chromatin into mitotic-like condense chromosomes. The condensin complex probably introduces positive supercoils into relaxed DNA in the presence of type I topoisomerases and converts nicked DNA into positive knotted forms in the presence of type II topoisomerases.